ASIC1 (Homo sapiens): relations recorded in Comparative Toxicogenomics Database
Pathway Commons computed the links between genes from records about chemicals. Many just mean that two genes share a chemical or a treatment in the cited papers.

ASIC1 has its expression controlled by NOG [PMID 27188386].
ASIC1 is affected by 2-methylcholine [PMID 21179406]; Arsenic Trioxide [PMID 26705709]; CGP 52608 [PMID 28238834]; Copper [PMID 20971185]; Delta(9)-tetrahydrocannabinol [PMID 29691375]; N(alpha)-methyl-L-tryptophan [PMID 31054353]; Resveratrol [PMID 23557933]; acrylamide [PMID 30807115, 32763439]; all-trans-retinoic acid [PMID 23724009, 23830798, 33167477]; aristolochic acid A [PMID 33212167]; benzo[a]pyrene [PMID 20064835, 21839799]; bis(2-ethylhexyl) phthalate [PMID 31163220]; bisphenol A [PMID 31601247]; cadmium atom [PMID 35301059]; cisplatin [PMID 27392435, 27594783]; dorsomorphin [PMID 27188386]; entinostat [PMID 26272509, 27188386]; hydrogen peroxide [PMID 20044591]; mercury dibromide [PMID 26272509, 27188386]; methylmercury chloride [PMID 28001369]; ochratoxin A [PMID 29098329]; p-chloromercuribenzoic acid [PMID 26272509, 27188386]; panobinostat [PMID 27188386]; phenylmercury acetate [PMID 26272509, 27188386]; sunitinib [PMID 31533062].
ASIC1 is affected by valproic acid [PMID 25979313].
ASIC1 is in a complex with RORA.